APAF1
Organism: Homo sapiens

Complexes listed under this subunit:
APAF1 x4 [PDB; PDB:1z6t, PDB:8xqk]
APAF1 x4, CASP9 x2 [PDB; PDB:5wvc, PDB:3ygs, PDB:4rhw]
Apoptosome: APAF1, CYCS [CORUM, Compleat; PMID 16271896]
Apoptosome: APAF1 x7, CASP9 x8, CYCS x7 [CORUM, Compleat, ComplexPortal, SIGNOR; PMID 11406413, 28111022, 17377525, 10692394, 27697150, 14744432, 14755292; PDB:3ygs, PDB:5wvc, PDB:4rhw]